SNORD116-24 (Homo sapiens): relations recorded in Comparative Toxicogenomics Database

SNORD116-24 is affected by benzo[a]pyrene [PMID 27901495]; potassium chromate [PMID 22714537].